MNXR201342: reaction in the MetaNetX namespace

Reaction: a uridine in RNA + NADH = a 5,6-dihydrouridine in RNA + NAD(+)
Not balanced or not checked.
Compounds:
- a uridine in RNA (MNXM1090411; rheaG:12068)
- NADH (MNXM10; chebi:57945), C21H27N7O14P2, charge -2, SMILES NC(=O)C1=CN([C@@H]2O[C@H](COP(=O)([O-])OP(=O)([O-])OC[C@H]3O[C@@H](N4C=NC5=C4N=CN=C5N)[C@H](O)[C@@H]3O)[C@@H](O)[C@H]2O)C=CC1
- a 5,6-dihydrouridine in RNA (MNXM1563309; rheaG:17788)
- NAD(+) (MNXM8; chebi:57540), C21H26N7O14P2, charge -1, SMILES NC(=O)C1=CC=C[N+]([C@@H]2O[C@H](COP(=O)([O-])OP(=O)([O-])OC[C@H]3O[C@@H](N4C=NC5=C4N=CN=C5N)[C@H](O)[C@@H]3O)[C@@H](O)[C@H]2O)=C1

The same reaction in each source database:
- Rhea 69843: a 5,6-dihydrouridine in RNA + NAD(+) = a uridine in RNA + NADH + H(+)
